# PTPRF
Type: protein
Organism: Homo sapiens
Identifier: P10586
Protein name: Receptor-type tyrosine-protein phosphatase F

Targets:
- PTPRF up-regulates Synaptic_plasticity (phenotype) (indirect). PMID 27225731
- PTPRF up-regulates the activity of LRRC4B by binding. PMID 19467332
- PTPRF up-regulates the activity of DAPK1 by dephosphorylation at Tyr491, Tyr490. PMID 17803936
- PTPRF up-regulates DAPK1 by dephosphorylation at Tyr491, Tyr490. PMID 17803936
- PTPRF up-regulates FYN by dephosphorylation at Tyr531. PMID 12496362
- PTPRF up-regulates LCK by dephosphorylation. PMID 12496362
- PTPRF down-regulates AKT1 by dephosphorylation at Ser473. PMID 15896785
- PTPRF destabilizes BCAR1 by dephosphorylation. PMID 10320483
- PTPRF down-regulates the activity of EGFR by dephosphorylation. PMID 12018405
- PTPRF down-regulates FYN by dephosphorylation at Tyr420. PMID 12496362
- PTPRF down-regulates INSR by dephosphorylation at Tyr1189, Tyr999, Tyr1185, Tyr1190. PMID 10734133, PMID 1303753
- PTPRF down-regulates PLCG1 by dephosphorylation. PMID 11121408
- PTPRF down-regulates RET by dephosphorylation at Tyr1062. PMID 11121408